A compound

[Properties]
  Formula: C40H38N4O16
  Exact mass: 830.2283
  Mol weight: 830.74

[Reactions]
  Uroporphyrinogen I + Reduced acceptor <=> this compound + Acceptor + 6 H+ (R04971)

[Pathways]
  Porphyrin metabolism (map00860)
  Biosynthesis of secondary metabolites (map01110)

The compound described above: Uroporphyrin I
KEGG compound C05767

[Cross-references]
  CAS: 607-14-7
  PubChem: 8062
  ChEBI: 27484
  PDB-CCD: UPI[PDBj]
  J-GLOBAL: J12.288B
